MNXR166909: reaction in the MetaNetX namespace

Reaction: a 1,2-diacyl-sn-glycerol + N-(hexacosanoyl)-sphinganine-1-(1D-myo-inositol) = a 1,2-diacyl-sn-glycero-3-phospho-(1D-myo-inositol) + N-hexacosanoylsphinganine
Mass and charge balanced.
Compounds:
- a 1,2-diacyl-sn-glycerol (MNXM1108364; chebi:17815), C5H6O5*2, charge 0, SMILES [*]C(=O)OC[C@H](CO)OC([*])=O
- N-(hexacosanoyl)-sphinganine-1-(1D-myo-inositol) (MNXM57477; chebi:65089), C50H99NO11P, charge -1, SMILES CCCCCCCCCCCCCCCCCCCCCCCCCC(=O)N[C@@H](COP(=O)([O-])O[C@@H]1[C@H](O)[C@H](O)[C@@H](O)[C@H](O)[C@H]1O)[C@H](O)CCCCCCCCCCCCCCC
- a 1,2-diacyl-sn-glycero-3-phospho-(1D-myo-inositol) (MNXM1364165; chebi:57880), C11H16O13P*2, charge -1, SMILES [*]C(=O)OC[C@H](COP(=O)([O-])O[C@@H]1[C@H](O)[C@H](O)[C@@H](O)[C@H](O)[C@H]1O)OC([*])=O
- N-hexacosanoylsphinganine (MNXM63798; chebi:52962), C44H89NO3, charge 0, SMILES CCCCCCCCCCCCCCCCCCCCCCCCCC(=O)N[C@@H](CO)[C@H](O)CCCCCCCCCCCCCCC

The same reaction in each source database:
- Rhea 33719: N-hexacosanoylsphinganine + a 1,2-diacyl-sn-glycero-3-phospho-(1D-myo-inositol) = N-(hexacosanoyl)-sphinganine-1-(1D-myo-inositol) + a 1,2-diacyl-sn-glycerol
